Fanconi Anemia Pathway

Organism: Homo sapiens
Source: Reactome R-HSA-6783310; GO: interstrand cross-link repair (GO:0036297)

Fanconi anemia (FA) is a genetic disease of genome instability characterized by congenital skeletal defects, aplastic anemia, susceptibility to leukemias, and cellular sensitivity to DNA damaging agents. Patients with FA have been categorized into at least 15 complementation groups (FA-A, -B, -C, -D1, -D2, -E, -F, -G, -I, -J, -L, -M, -N, -O and -P). These complementation groups correspond to the genes FANCA, FANCB, FANCC, FANCD1/BRCA2, FANCD2, FANCE, FANCF, FANCG, FANCJ/BRIP1, FANCL, FANCM, FANCN/PALB2, FANCO/RAD51C and FANCP/SLX4. Eight of these proteins, FANCA, FANCB, FANCC, FANCE, FANCF, FANCG, FANCL, and FANCM, together with FAAP24, FAAP100, FAAP20, APITD1 and STRA13, form a nuclear complex termed the FA core complex. The FA core complex is an E3 ubiquitin ligase that recognizes and is activated by DNA damage in the form of interstrand crosslinks (ICLs), triggering monoubiquitination of FANCD2 and FANCI, which initiates repair of ICL-DNA.
FANCD2 and FANCI form a complex and are mutually dependent on one another for their respective monoubiquitination. After DNA damage and during S phase, FANCD2 localizes to discrete nuclear foci that colocalize with proteins involved in homologous recombination repair, such as BRCA1 and RAD51. The FA pathway is regulated by ubiquitination and phosphorylation of FANCD2 and FANCI. ATR-dependent phosphorylation of FANCI and FANCD2 promotes monoubiquitination of FANCD2, stimulating the FA pathway (Cohn and D'Andrea 2008, Wang 2007). The complex of USP1 and WDR48 (UAF1) is responsible for deubiquitination of FANCD2 and negatively regulates the FA pathway (Cohn et al. 2007).
Monoubiquitinated FANCD2 recruits DNA nucleases, including SLX4 (FANCP) and FAN1, which unhook the ICL from one of the two covalently linked DNA strands. The DNA polymerase nu (POLN) performs translesion DNA synthesis using the DNA strand with unhooked ICL as a template, thereby bypassing the unhooked ICL. The unhooked ICL is subsequently removed from the DNA via nucleotide excision repair (NER). Incision of the stalled replication fork during the unhooking step generates a double strand break (DSB). The DSB is repaired via homologous recombination repair (HRR) and involves the FA genes BRCA2 (FANCD1), PALB2 (FANCN) and BRIP1 (FANCJ) (reviewed by Deans and West 2011, Kottemann and Smogorzewska 2013). Homozygous mutations in BRCA2, PALB2 or BRIP1 result in Fanconi anemia, while heterozygous mutations in these genes predispose carriers to primarily breast and ovarian cancer. Well established functions of BRCA2, PALB2 and BRIP1 in DNA repair are BRCA1 dependent, but it is not yet clear whether there are additional roles for these proteins in the Fanconi anemia pathway that do not rely on BRCA1 (Evans and Longo 2014, Jiang and Greenberg 2015). Heterozygous BRCA1 mutations predispose carriers to breast and ovarian cancer with high penetrance. Complete loss of BRCA1 function is embryonic lethal. It has only recently been reported that a partial germline loss of BRCA1 function via mutations that diminish protein binding ability of the BRCT domain of BRCA1 result in a FA-like syndrome. BRCA1 has therefore been designated as the FANCS gene (Jiang and Greenberg 2015).
The FA pathway is involved in repairing DNA ICLs that arise by exposure to endogenous mutagens produced as by-products of normal cellular metabolism, such as aldehyde containing compounds. Disruption of the aldehyde dehydrogenase gene ALDH2 in FANCD2 deficient mice leads to severe developmental defects, early lethality and predisposition to leukemia. In addition to this, the double knockout mice are exceptionally sensitive to ethanol consumption, as ethanol metabolism results in accumulated levels of aldehydes (Langevin et al. 2011).
PMID: 25099582, 21734703, 21701511, 23325218, 26048987, 17768402, 18995829, 18082604

Part of: DNA Repair
Contains the pathways:
- Drug-induced formation of DNA interstrand crosslinks

Steps in order:

Step 1: FANCM binds FAAP24
Equation: FANCM + FAAP24 → FANCM:FAAP24
Takes place in: nucleoplasm
FANCM binds FAAP24, forming a complex that recognizes DNA interstrand crosslinks, thus triggering the Fanconi anemia repair pathway (Ciccia et al. 2007, Kim et al. 2008).
Where:
  FANCM:FAAP24 = complex of FANCM, FAAP24
PMID: 18174376, 17289582
Followed by: step 2

Step 2: FANCM:FAAP24 and APITD1:STRA13 bind ICL-DNA
Equation: FANCM:FAAP24 + ICL-DNA + MHF octamer → FANCM:FAAP24:APITD1:STRA13:ICL-DNA
Takes place in: nucleoplasm
A complex composed of FANCM and FAAP24 is constitutively associated with chromatin (Ciccia et al. 2007, Kim et al. 2008). Chromatin localization of the FANCM:FAAP24 complex is facilitated by the octameric MHF complex (Tao et al. 2012) composed of four dimers of two histone-like proteins: APITD1 (MHF1, FAAP16) and STRA13 (MHF2, FAAP10) (Singh et al. 2010). The complex of FANCM, FAAP24, APITD1 and STRA13 may constitute a molecular machine that preferentially binds to replication forks stalled at DNA interstrand crosslinks (ICL-DNA), with FANCM preferentially binding to the branch point, FAAP24 to the single strand DNA (ssDNA) and the MHF complex to the double strand DNA (Yan et al. 2010).
Where:
  MHF octamer = complex of 4 MHF
  MHF = complex of MHF2 (CENPX), MHF1 (CENPS)
  FANCM:FAAP24:APITD1:STRA13:ICL-DNA = complex of FANCM:FAAP24, ICL-DNA, MHF octamer
PMID: 20347428, 18174376, 17289582, 20347429, 22510687
Followed by: step 3

Step 3: FA core complex assembles at DNA interstrand crosslinks (ICLs)
Equation: FANCL + FANCA + FAAP100 + FANCG + FAAP20 + FANCB + FANCE + FANCM:FAAP24:APITD1:STRA13:ICL-DNA + FANCC + FANCF → FA Core Complex:ICL-DNA
Takes place in: nucleoplasm
In addition to FANCM, FAAP24, APITD1 (MHF1) and STRA13 (MHF2), the FA core complex also includes FANCA, FANCB, FANCC, FANCE, FANCF, FANCG, FANCL, FAAP20 and FAAP100 (Singh et al. 2010, Yan et al. 2010, Leung et al. 2012). While FANCA, FANCB, FANCC, FANCE, FANCF, FANCG and FANCL, and probably FAAP20 and FAAP100, can assemble a complex in the nucleoplasm, they are unable to load onto DNA in the absence of FANCM and FAAP24 (Kim et al. 2008, Yan et al. 2010, Leung et al. 2012).
Where:
  FA Core Complex:ICL-DNA = complex of FA Core Complex, ICL-DNA
  FA Core Complex = complex of FANCL, FANCM:FAAP24, FANCA, FAAP100, FANCG, FAAP20, FANCB, FANCE, MHF octamer, FANCC, FANCF
PMID: 20347428, 18174376, 22396592, 20347429
Follows, from another pathway: TP53 stimulates FANCC expression (in TP53 Regulates Transcription of DNA Repair Genes)
Followed by: step 5

Step 4: FANCD2 binds FANCI
Equation: FANCD2 + FANCI → ID2 complex
Takes place in: nucleoplasm
FANCD2 binds FANCI, forming the ID2 complex (Yuan et al. 2009, Joo et al. 2011). The ID2 complex plays an important role in the repair of DNA interstrand crosslinks (the Fanconi anemia pathway).
Where:
  ID2 complex = complex of FANCD2, FANCI
PMID: 21764741, 19561358
Followed by: step 5

Step 5: FANCD2:FANCI complex and UBE2T bind ICL-DNA associated with the FA core complex
Equation: ID2 complex + FA Core Complex:ICL-DNA + UBE2T → ID2 Complex:UBE2T:FA Core Complex:ICL-DNA
Takes place in: nucleoplasm
The ID2 complex, composed of FANCD2 and FANCI, binds to branched DNA structures, such as stalled replication forks at DNA interstrand crosslinks (ICL-DNA) (Yuan et al. 2009, Longerich et al. 2009, Joo et al. 2011). The ID2 complex also interacts with the FA core complex component FANCL, activating the E3 ubiquitin ligase activity of FANCL (Rajendra et al. 2014, Longerich et al. 2014). Up to fifty FANCD2 molecules (ID2 complexes) may be recruited per one ICL, probably spreading to surrounding DNA (Douwel et al. 2014). The E2 ubiquitin ligase UBE2T is recruited to ICL-DNA by binding to the FANCL subunit of the FA core complex independently of the ID2 complex (Machida et al. 2006, Alpi et al. 2007, Hodson et al. 2014).
Where:
  ID2 Complex:UBE2T:FA Core Complex:ICL-DNA = complex of FA Core Complex:ICL-DNA, ID2 complex, UBE2T
PMID: 24905007, 24623813, 19589784, 17938197, 16916645, 24389026, 24726325
Followed by: step 6

Step 6: The complex of ATR and ATRIP is recruited to ICL-DNA
Equation: ATR:ATRIP + ID2 Complex:UBE2T:FA Core Complex:ICL-DNA + RPA heterotrimer → FANCD2:FANCI:UBE2T:FA Core Complex:ICL-DNA:RPA:ATR:ATRIP
Takes place in: nucleoplasm
The complex of ATR and ATRIP (ATR:ATRIP) is recruited to replication forks blocked by DNA interstrand crosslinks (ICL-DNA) through interaction with the RPA complex and the Fanconi anemia (FA) core complex. The RPA heterotrimer associates both with single strand DNA (ssDNA) that is produced by DNA resection at ICL-DNA-stalled replication forks and with the FANCM and FAAP24 components of the FA core complex (Huang et al. 2010). ATRIP directly interacts with the FANCL component of the FA core complex (Tomida et al. 2013). The presence of RAD17 and TOPB1, which is required for ATR activation at DNA double strand breaks (DSBs), is not needed for ATR activation at ICL-DNA (Tomida et al. 2013).
Where:
  ATR:ATRIP = complex of ATRIP, ATR
  RPA heterotrimer = complex of RPA2, RPA1, RPA3
  FANCD2:FANCI:UBE2T:FA Core Complex:ICL-DNA:RPA:ATR:ATRIP = complex of ATR:ATRIP, ID2 Complex:UBE2T:FA Core Complex:ICL-DNA, RPA heterotrimer
PMID: 20670894, 23723247
Followed by: step 7

Step 7: ATR phosphorylates RPA2, FANCI, FANCD2 and FANCM at ICL-DNA
Equation: 8 ATP + FANCD2:FANCI:UBE2T:FA Core Complex:ICL-DNA:RPA:ATR:ATRIP → p-ID2 Complex:UBE2T:p-FA Core Complex:ICL-DNA + ATR:ATRIP + 8 ADP + p-RPA heterotrimer
Takes place in: nucleoplasm
Enzyme or catalyst: FANCD2:FANCI:UBE2T:FA Core Complex:ICL-DNA:RPA:ATR:ATRIP, protein serine/threonine kinase activity (active unit: ATR) (EC 2.7.11.-)
ATR phosphorylates several proteins at DNA insterstrand crosslinks (ICL-DNA), with ATR activity at ICL-DNA being independent of the presence of RAD17 and TOPBP1 (Shigechi et al. 2012, Tomida et al. 2013). Besides phosphorylating the RPA2 subunit of the RPA heterotrimeric complex (Huang et al. 2010), activated ATR also phosphorylates the Fanconi anemia core complex component FANCM on serine residue S1045 (Singh et al. 2013). ATR-mediated phosphorylation of FANCM is thought to be important for the progression of ICL repair, although the mechanism is not known. The critical ATR substrate at ICL-DNA is considered to be FANCI component of the ID2 complex. ATR-mediated phosphorylation of FANCI, at least on serine residues S556, S559, S565 and S617, is a prerequisite for FANCD2 monoubiquitination (Ishiai et al. 2008, Shigechi et al. 2012). FANDC2 itself is also phosphorylated by ATR on threonine residue T691 and serine residue S717, which promotes FANCD2 monoubiquitination and enhances cellular resistance to DNA crosslinking agents (Ho et al. 2006).
Where:
  p-ID2 Complex:UBE2T:p-FA Core Complex:ICL-DNA = complex of p-FA Core Complex:ICL-DNA, p-ID2 complex, UBE2T
  p-FA Core Complex:ICL-DNA = complex of ICL-DNA, p-FA Core Complex
  p-FA Core Complex = complex of FANCL, p-S1045-FANCM:FAAP24, FANCA, FAAP100, FANCG, FAAP20, FANCB, FANCE, MHF octamer, FANCC, FANCF
  p-S1045-FANCM:FAAP24 = complex of p-S1045-FANCM, FAAP24
  p-S1045-FANCM: with O-phospho-L-serine at 1045
  p-ID2 complex = complex of p-4S-FANCI, p-T691,S717-FANCD2
  p-4S-FANCI: with O-phospho-L-serine at 556, O-phospho-L-serine at 559, O-phospho-L-serine at 565, O-phospho-L-serine at 617
  p-T691,S717-FANCD2: with O-phospho-L-threonine at 691, O-phospho-L-serine at 717
  p-RPA heterotrimer = complex of RPA1, p-S33-RPA2, RPA3
  p-S33-RPA2: with O-phospho-L-serine at 33
PMID: 16943440, 18931676, 20670894, 22258451, 23698467, 23723247
Followed by: step 8

Step 8: Monoubiquitination of FANCD2:FANCI
Equation: p-ID2 Complex:UBE2T:p-FA Core Complex:ICL-DNA + 4 Ubiquitin → MonoUb:K91,K182-UBE2T + MonoUb:K561,p-T691,S717-FANCD2:MonoUb:K523,p-4S-FANCI:FA Core Complex:ICL-DNA
Takes place in: nucleoplasm
Enzyme or catalyst: p-ID2 Complex:UBE2T:p-FA Core Complex:ICL-DNA, ubiquitin protein ligase activity (EC 2.3.2.-)
FANCD2 and FANCI, the components of the ID2 complex, are monoubiquitinated at DNA interstrand crosslinks (ICL-DNA) by the coordinated action of the E2 ubiquitin ligase UBE2T and the E3 ubiquitin ligase FANCL (Machida et al. 2006, Alpi et al. 2007, Sims et al. 2007, Smogorzewska et al. 2007, Longerich et al. 2009, Sato et al. 2012, Hodson et al. 2014). FANCL achieves the maximal catalytic activity as part of the ICL-DNA-bound FA core complex, and requires the presence of at least FANCB and FAAP100 subunits of the FA core complex to monoubiquitinate the ID2 complex (Rajendra et al. 2014, Longerich et al. 2014). FANCD2 is monoubiquitinated on lysine residue K561, while FANCI is monoubiquitinated on lysine residue K523 (Alpi et al. 2008, Longerich et al. 2014). In the absence of FANCD2, a DNA-bound FANCI can be monoubiquitinated in a FANCL-independent manner (Longerich et al. 2014).
UBE2T is also monoubiqutinated by FANCL on lysine residues K91 and K182 during the process of ID2 monoubiquitination. Monoubiquitination of UBE2T may serve as a self-inactivating mechanism that negatively regulates the Fanconi anemia pathway (Machida et al. 2006).
FANCD2 monoubiquitination promotes stability of the ID2 complex and its retention at ICL-DNA, and enables recruitment of additional proteins that participate in the repair of ICL-DNA (Garcia-Higuera et al. 2001, Smogorzewska et al. 2007, Alpi et al. 2008, Joo et al. 2011).
Where:
  Ubiquitin = any of RPS27A(1-76), UBA52(1-76), UBB(1-76), UBB(77-152), UBB(153-228), UBC(1-76), UBC(77-152), UBC(153-228), UBC(229-304), UBC(305-380), UBC(381-456), UBC(457-532), UBC(533-608), UBC(609-684)
  MonoUb:K91,K182-UBE2T = complex of 2 Ubiquitin, MonoUb-K91,K182-UBE2T
  MonoUb-K91,K182-UBE2T: with ubiquitinylated lysine at 91, ubiquitinylated lysine at 182
  MonoUb:K561,p-T691,S717-FANCD2:MonoUb:K523,p-4S-FANCI:FA Core Complex:ICL-DNA = complex of p-FA Core Complex:ICL-DNA, Monoubiquitinated ID2 complex
  Monoubiquitinated ID2 complex = complex of MonoUb:K523,p-4S-FANCI, monoubiquitinated FANCD2
  MonoUb:K523,p-4S-FANCI = complex of MonoUb-K523,p-4S-FANCI, Ubiquitin
  MonoUb-K523,p-4S-FANCI: with ubiquitinylated lysine at 523, O-phospho-L-serine at 556, O-phospho-L-serine at 559, O-phospho-L-serine at 565, O-phospho-L-serine at 617
  monoubiquitinated FANCD2 = complex of Ubiquitin, MonoUb-K561,p-T691,S717-FANCD2
  MonoUb-K561,p-T691,S717-FANCD2: with O-phospho-L-serine at 717, O-phospho-L-threonine at 691, ubiquitinylated lysine at 561
PMID: 22287633, 24905007, 21764741, 24623813, 11239454, 19589784, 19111657, 17938197, 17460694, 16916645, 17412408
Followed by: step 9, step 13

Step 9: DNA nucleases bind monoubiquitinated ID2 complex
Equation: MonoUb:K561,p-T691,S717-FANCD2:MonoUb:K523,p-4S-FANCI:FA Core Complex:ICL-DNA + SLX1A:SLX4:MUS81:EME1,(MUS81:EME2) + 2 FAN1 + ERCC1:ERCC4 + DCLRE1A,DCLRE1B → MonoUb:K561,p-T691,S717-FANCD2:MonoUb:K523,p-4S-FANCI:FA Core Complex:ICL-DNA:Unhooking nucleases
Takes place in: nucleoplasm
Inhibited by: USP1:UAF1 (active unit: USP1:UAF1)
Several DNA nucleases bind to interstrand crosslinks (ICL-DNA) and participate in ICL "unhooking". The ubiquitin-binding zinc finger (UBZ) domain of the DNA nuclease FAN1 binds to monoubiquitinated FANCD2, enabling the recruitment of FAN1 to the ICL-DNA repair site (Liu et al. 2010, MacKay et al. 2010, Smogorzewska et al. 2010, Kratz et al. 2010). Once recruited to ICL-DNA, FAN1 forms head-to-tail homodimers. Homodimerization is important for the endonucleolytic activity of FAN1 (Zhao et al. 2014). SLX4 (FANCP) serves as a docking platform for recruitment of SLX1A, MUS81 and EME1 or EME2, resulting in formation of the SLX1A:SLX4:MUS81:EME1 (or SLX1A:SLX4:MUS81:EME2) endonucleolytic complex (Fekairi et al. 2009, Wyatt et al. 2013). SLX4 can also bind the endonucleolytic complex composed of ERCC1 and ERCC4 (XPF) (Fekairi et al. 2009). SLX4 is recruited to ICL-DNA through interaction of the UBZ domain of SLX4 with monoubiquitinated FANCD2 (Yamamoto et al. 2011). Targeted deletion of the UBZ domain of SLX4 confers sensitivity to ICL-inducing agents, but the UBZ domain seems to be dispensable for the role of SLX4 in homologous recombination repair (Yamamoto et al. 2011).
DNA exonucleases DCLRE1A (SNM1A) and DCLRE1B (SNM1B) likely function redundantly in ICL repair. Similar to FAN1, they are able to digest the DNA past the ICL, thereby unhooking one of the DNA strands (Wang et al. 2011, Sengerova et al. 2012). Monoubiquitination of the PCNA subunit of the stalled replicative polymerase complex by RAD18 may provide the docking site for DCLRE1A (or DCLRE1B) (Yang et al. 2010). In addition, PIAS1 may facilitate loading of DCLRE1A (or DCLRE1B) to ICL sites (Ishiai et al. 2004).
Where:
  SLX1A:SLX4:MUS81:EME1,(MUS81:EME2) = complex of MUS81:EME1, (MUS81:EME2), SLX1A:SLX4
  MUS81:EME1, (MUS81:EME2) = any of MUS81:EME1, MUS81:EME2
  MUS81:EME1 = complex of EME1, MUS81
  MUS81:EME2 = complex of EME2, MUS81
  SLX1A:SLX4 = complex of SLX1A, SLX4
  ERCC1:ERCC4 = complex of ERCC4, ERCC1
  DCLRE1A,DCLRE1B = any of DCLRE1A, DCLRE1B
  MonoUb:K561,p-T691,S717-FANCD2:MonoUb:K523,p-4S-FANCI:FA Core Complex:ICL-DNA:Unhooking nucleases = complex of MonoUb:K561,p-T691,S717-FANCD2:MonoUb:K523,p-4S-FANCI:FA Core Complex:ICL-DNA, SLX1A:SLX4:MUS81:EME1,(MUS81:EME2), FAN1 dimer, ERCC1:ERCC4, DCLRE1A,DCLRE1B
  FAN1 dimer = complex of 2 FAN1
  USP1:UAF1 = complex of USP1, WDR48
PMID: 20671156, 22692201, 20603016, 20385554, 24076221, 20603015, 20603073, 25500724, 21464321, 19596236, 15572677
Followed by: step 10

Step 10: DNA nucleases unhook the interstrand crosslink (ICL)
Equation: MonoUb:K561,p-T691,S717-FANCD2:MonoUb:K523,p-4S-FANCI:FA Core Complex:ICL-DNA:Unhooking nucleases → MonoUb:K561,p-T691,S717-FANCD2:MonoUb:K523,p-4S-FANCI:FA Core Complex:Unhooked ICL-DNA + SLX1A:SLX4:MUS81:EME1,(MUS81:EME2) + 2 FAN1 + ERCC1:ERCC4 + DCLRE1A,DCLRE1B
Takes place in: nucleoplasm
Enzyme or catalyst: MonoUb:K561,p-T691,S717-FANCD2:MonoUb:K523,p-4S-FANCI:FA Core Complex:ICL-DNA:Unhooking nucleases, DNA nuclease activity
Unhooking of interstrand crosslinks (ICLs) from damaged DNA (ICL-DNA) involves coordinated action of several DNA nucleases: FAN1, DCLRE1A or DCLRE1B, the complex of ERCC1 and ERCC4 (XPF), and the complex of SLX4 (FANCP), SLX1A, MUS81 and EME1 or EME2. These DNA nucleases incise ICL-DNA at both sides of the ICL, thus removing the covalent bond between the two DNA strands. The exact sequence of incision steps has not been determined and it is possible that some of the implicated nucleases act in a redundant manner.
FAN1 exhibits 5'->3' endonuclease activity, as well as 5'->3' exonuclease activity, with a preference for 5' flaps and branched DNA structures (Smogorzewska et al. 2010, Kratz et al. 2010, MacKay et al. 2010, Liu et al. 2010). The FAN1 head-to-tail homodimer recognizes the lesion, orients and unwinds the 5' flap (Zhao et al. 2014). FAN1 requires a 5' terminal phosphate anchor and successively cleaves the DNA at every third nucleotide (Wang et al. 2014). This suggests that an incision 5' to the ICL precedes the action of FAN1.
ERCC4 (XPF) in complex with ERCC1 may perform the first endonucleolytic incision 5' to the ICL (Wang et al. 2011), while MUS81 in complex with EME1 or EME2 may act as a backup endonuclease. DCLRE1A (SNM1A) exhibits a 5'->3' exonuclease activity and can digest past the ICL, thereby unhooking it from one DNA strand after the ERCC1:ERCC4 complex does the initial incision 5' to the ICL (Wang et al. 2011). DCLRE1A functions redundantly with DCLRE1B (SNM1B) in ICL repair (Ishiai et al. 2004, Sangerova et al. 2012).
Where:
  MonoUb:K561,p-T691,S717-FANCD2:MonoUb:K523,p-4S-FANCI:FA Core Complex:Unhooked ICL-DNA = complex of FA core complex, Unhooked ICL-DNA, Monoubiquitinated ID2 complex
  FA core complex = complex of FANCL, FANCM, FANCA, FANCG, FAAP100, FAAP20, FANCB, FANCE, FAAP24, FANCC, FANCF
PMID: 20671156, 25430771, 22692201, 20603016, 20603015, 20603073, 25500724, 15572677
Followed by: step 11

Step 11: POLN binds ICL-DNA
Equation: POLN + MonoUb:K561,p-T691,S717-FANCD2:MonoUb:K523,p-4S-FANCI:FA Core Complex:Unhooked ICL-DNA → MonoUb:K561,p-T691,S717-FANCD2:MonoUb:K523,p-4S-FANCI:FA Core Complex:Unhooked ICL-DNA:POLN
Takes place in: nucleoplasm
An error-prone DNA polymerase nu (POLN) is recruited to the interstrand crosslink (ICL) repair site through interaction with monoubiquitinated FANCD2 and probably the PCNA subunit of the stalled replication complex (Moldovan et al. 2010).
Where:
  MonoUb:K561,p-T691,S717-FANCD2:MonoUb:K523,p-4S-FANCI:FA Core Complex:Unhooked ICL-DNA:POLN = complex of POLN, MonoUb:K561,p-T691,S717-FANCD2:MonoUb:K523,p-4S-FANCI:FA Core Complex:Unhooked ICL-DNA
PMID: 19995904
Followed by: step 12

Step 12: Translesion synthesis across unhooked ICL by POLN
Equation: MonoUb:K561,p-T691,S717-FANCD2:MonoUb:K523,p-4S-FANCI:FA Core Complex:Unhooked ICL-DNA:POLN + dNTP → PPi + DNA double-strand break ends + POLN + p-FA Core Complex + Distorted dsDNA + Monoubiquitinated ID2 complex
Takes place in: nucleoplasm
Enzyme or catalyst: MonoUb:K561,p-T691,S717-FANCD2:MonoUb:K523,p-4S-FANCI:FA Core Complex:Unhooked ICL-DNA:POLN, DNA-directed DNA polymerase activity (active unit: POLN) (EC 2.7.7.7)
The error-prone DNA polymerase nu (POLN) performs translesion DNA synthesis using the DNA strand with unhooked interstrand crosslink (ICL) as a template, thereby bypassing the unhooked ICL (Moldovan et al. 2010, Yamanaka et al. 2010). The DNA strand with unhooked ICL is subsequently repaired via nucleotide excision repair (NER), while the double strand break (DSB) generated by incision of the stalled replication fork during the unhooking step is repaired via homologous recombination repair (HRR) (reviewed by Kottemann and Smogorzewska 2013, Deans and West 2011).
Where:
  dNTP = 2'-deoxyribonucleoside triphosphate
PMID: 20102227, 21701511, 23325218, 19995904

Step 13: FANCD2 deubiquitination by USP1:WDR48
Equation: MonoUb:K561,p-T691,S717-FANCD2:MonoUb:K523,p-4S-FANCI:FA Core Complex:ICL-DNA → p-FA Core Complex:ICL-DNA + 2 Ubiquitin + p-ID2 complex
Takes place in: nucleoplasm
Enzyme or catalyst: USP1:UAF1, cysteine-type deubiquitinase activity (EC 3.4.19.12)
The FA pathway is negatively regulated through the USP1:WDR48-mediated deubiquitination of FANCD2 (Nijman et al. 2005). WDR48 (UAF1) forms a complex with and activates USP1 (Cohn et al. 2007).
PMID: 15694335, 18082604

Members (sub-pathways included) (38): ATR, ATRIP, CENPS, CENPX, DCLRE1A, DCLRE1B, EME1, EME2, ERCC1, ERCC4, FAAP100, FAAP20, FAAP24, FAN1, FANCA, FANCB, FANCC, FANCD2, FANCE, FANCF, FANCG, FANCI, FANCL, FANCM, MUS81, POLN, RPA1, RPA2, RPA3, RPS27A, SLX1A, SLX4, UBA52, UBB, UBC, UBE2T, USP1, WDR48